Olfr472 (MGI:MGI:3030306)
GO-CAM causal activity model. Organism: Mus musculus.

Annotated activities:
- Or5p52 acts causally upstream of or within sensory perception of smell [sequence alignment: PMID 14611657]
- Or5p52 acts causally upstream of or within G protein-coupled receptor signaling pathway [sequence alignment: PMID 14611657]
- Or5p52 has olfactory receptor activity [sequence alignment: PMID 14611657]
Other statements:
- Or5p52 (located in membrane) [sequence alignment: PMID 14611657]